Irak1bp1: innate immunity interactions
Curated in InnateDB. Organism: Mus musculus.

- Irak1bp1 interacts with Nfkb1 (physical association). anti tag coimmunoprecipitation, macrophage, ascites, PMID 20534545